A human disease entry

Genes
* IGFALS (insulin like growth factor binding protein acid labile subunit)

Name of this disease: Acid-labile subunit deficiency
KEGG disease H01907
Category: Endocrine and metabolic disease

Acid-labile subunit (ALS) deficiency is characterized by severe reduction of IGF-I and IGFBP-3 that remain low after GH treatment, associated with mild growth retardation. ALS, encoded by the IGFALS gene, is mainly produced by the liver. The patients were found to be carriers for IGFALS gene mutations. ALS protein is a key component of the circulating IGF ternary complex. The main role of ALS is the extension of IGF-I half life by protecting it from degradation and preventing the passage of IGF-I to the extravascular compartment.

Classification
* Human diseases in ICD-11 classification > 05 Endocrine, nutritional or metabolic diseases > Endocrine diseases > Disorders of the pituitary hormone system > 5A61  Hypofunction or certain other specified disorders of pituitary gland

Comment
* See also H00254 Pituitary Dwarfism.

Cross-references
* ICD-11: 5A61.0
* OMIM: 615961

References
* Domene HM et al. Acid-labile subunit (ALS) deficiency. Best Pract Res Clin Endocrinol Metab 25:101-13 (2011) doi:10.1016/j.beem.2010.08.010
* Boisclair YR et al. The acid-labile subunit (ALS) of the 150 kDa IGF-binding protein complex: an important but forgotten component of the circulating IGF system. J Endocrinol 170:63-70 (2001) doi:10.1677/joe.0.1700063
* Heath KE et al. Primary acid-labile subunit deficiency due to recessive IGFALS mutations results in postnatal growth deficit associated with low circulating insulin growth factor (IGF)-I, IGF binding protein-3 levels, and hyperinsulinemia. J Clin Endocrinol Metab 93:1616-24 (2008) doi:10.1210/jc.2007-2678
* Domene HM et al. Phenotypic effects of null and haploinsufficiency of acid-labile subunit in a family with two novel IGFALS gene mutations. J Clin Endocrinol Metab 92:4444-50 (2007) doi:10.1210/jc.2007-1152
